Transferred to 2.7.7.72
EC 2.7.7.21
Class: Transferases > Transferring phosphorus-containing groups > Nucleotidyltransferases

Comment:
  Transferred entry: tRNA cytidylyltransferase. Now EC 2.7.7.72, CCA tRNA nucleotidyltransferase

History:
  EC 2.7.7.21 created 1965, deleted 2010
